C1c-C1c:*-*:C6a+C8y+O1a-C6a+C8y+O1a
KEGG reaction class RC00998 (atom-type changes at the reaction centre, the different atoms and the matched atoms)

## Substrate-product pairs
(R)-Mandelate / (S)-Mandelate
(S)-4-Hydroxymandelate / (R)-4-Hydroxymandelate

## Reactions
(S)-Mandelate <=> (R)-Mandelate (R03791)
(S)-4-Hydroxymandelate <=> (R)-4-Hydroxymandelate (R04161)

## Pathways
Aminobenzoate degradation (rn00627)
Microbial metabolism in diverse environments (rn01120)

## Orthologs
mandelate racemase [EC:5.1.2.2] (K01781)
